One subsystem of hp26695 (BioModels MODEL2404260001), a genome-scale metabolic model of an unnamed organism: 5 reactions and 3 genes.
The model assigns no subsystems; reactions are grouped by the KEGG pathway of their KEGG reaction, so a group may be only a fragment of its pathway.

1. Isocitrate dehydrogenase (NADP), EC 1.1.1.42
   Isocitrate + NADP+ <=> 2-Oxoglutarate + CO2 + NADPH  (cytosol)
   Genes: icd [HP0027]
   KEGG R00267

2. Spermidine synthase, EC 2.5.1.16
   S-Adenosylmethioninamine + Putrescine => 5-Methylthioadenosine + H+ + Spermidine  (cytosol)
   Genes: speE [HP0832]
   KEGG R01920

3. Spermine synthase, EC 2.5.1.16, 2.5.1.22
   S-Adenosylmethioninamine + Spermidine => Spermine + 5-Methylthioadenosine + H+  (cytosol)
   Genes: speE [HP0832]
   KEGG R02869

4. Alanyl aminopeptidase (cys-gly), EC 3.4.11.1, 3.4.11.2, 3.4.11.23, 3.4.13.-, 3.4.13.18
   Cys Gly + H2O => L-Cysteine + Glycine  (cytosol)
   Genes: pepA [HP0570]
   KEGG R00899

5. Glutathione oxidoreductase, EC 1.8.1.7
   Oxidized glutathione + H+ + NADPH <=> 2 Reduced glutathione + NADP+  (cytosol)
   KEGG R00115

Genes: icd, speE, pepA

Subsystem: Glutathione metabolism